KCNQ1 (Homo sapiens): relations recorded in HumanCyc
Pathway Commons derived these pairs by rule from the database's reactions. Any PMIDs belong to those reactions, and may not test the pair.

KCNQ1 catalyses a step that follows the step catalysed by ATP1A1 [PMID 2430951, 2477373, 2559024, 2838329, 8798450, 8918259 and 64 more]; ATP1A2 [PMID 2430951, 2477373, 2559024, 2838329, 8798450, 8918259 and 64 more]; ATP1A3 [PMID 2430951, 2477373, 2559024, 2838329, 8798450, 8918259 and 64 more]; ATP1A4 [PMID 2430951, 2477373, 2559024, 2838329, 8798450, 8918259 and 64 more]; ATP1B1 [PMID 2430951, 2477373, 2559024, 2838329, 8798450, 8918259 and 64 more]; ATP1B2 [PMID 2430951, 2477373, 2559024, 2838329, 8798450, 8918259 and 64 more]; ATP1B3 [PMID 2430951, 2477373, 2559024, 2838329, 8798450, 8918259 and 64 more]; FXYD2 [PMID 2430951, 2477373, 2559024, 2838329, 8798450, 8918259 and 64 more]; NKAIN1; NKAIN2; NKAIN3; NKAIN4.
KCNQ1 catalyses a step that precedes the step catalysed by ATP1A1 [PMID 2430951, 2477373, 2559024, 2838329, 8798450, 8918259 and 64 more]; ATP1A2 [PMID 2430951, 2477373, 2559024, 2838329, 8798450, 8918259 and 64 more]; ATP1A3 [PMID 2430951, 2477373, 2559024, 2838329, 8798450, 8918259 and 64 more]; ATP1A4 [PMID 2430951, 2477373, 2559024, 2838329, 8798450, 8918259 and 64 more]; ATP1B1 [PMID 2430951, 2477373, 2559024, 2838329, 8798450, 8918259 and 64 more]; ATP1B2 [PMID 2430951, 2477373, 2559024, 2838329, 8798450, 8918259 and 64 more]; ATP1B3 [PMID 2430951, 2477373, 2559024, 2838329, 8798450, 8918259 and 64 more]; FXYD2 [PMID 2430951, 2477373, 2559024, 2838329, 8798450, 8918259 and 64 more]; NKAIN1; NKAIN2; NKAIN3; NKAIN4.
KCNQ1 controls transport of the chemical potassium(1+) [PMID 9023774, 9230439, 9452476, 9831708, 10025409, 10219239 and 51 more].